A compound

[Properties]
Formula: C17H22O4
Exact mass: 290.1518
Mol weight: 290.35

[Classification]
Phytochemical compounds > Terpenoids > Sesquiterpenoids (C15) > Germacrenes

This compound is Laurenobiolide.
KEGG compound C09492

[Cross-references]
CAS: 35001-25-3
PubChem: 11683
KNApSAcK: C00003314
NIKKAJI: J19.004G
